ywqH to ywqL operon
Bacillus subtilis 168, SubtiWiki

Genes in order:
1. ywqH (BSU_36210): unknown
2. ywqI (BSU_36200): unknown
3. ywqJ (BSU_36190): LXG toxin
4. ywqK (BSU_36180): antitoxin, inhibition of the cytotoxic activity of YwqJ
5. ywqL (BSU_36170): endonuclease V
